# atp

Organism: Bacillus subtilis 168
Source: DBTBS 4.1

Genes
Genes Synonyms Direction Genome position Function COG ID
atpI
- 3787620..3788003

 
atpB
- 3786878..3787612 COG0356C
atpE
- 3786620..3786832 COG0636C
atpF
- 3785945..3786457 COG0711C
atpH
- 3785403..3785948 COG0712C
atpA
- 3783878..3785386 COG0056C
atpG
- 3782938..3783801 COG0224C
atpD
- 3781491..3782912 COG0055C
atpC
- 3781069..3781467 COG0355C

Operon evidence: Genome analysis; downstream gene is on the opposite strand
Reference: Presecan E, et al. (1997)

Promoters

No Data

Terminator

Terminator sequence Absolute position Position from stop codon Free energy [kcal/mol] Downstream of
AAAAATCCTTCTCTTTATGAGAAGGATTTTTTTATGAACGC
     >>>>>>>>     <<<<<<<<
3781041..3781061
8..28
-14.0
atpC
